Protein complexes predicted from mass spectrometry experiments, hu.MAP 3.0, confidence level 1 of 6 (1 is the highest)
Organism: Homo sapiens
Each line gives the genes, then the name.

PTRHD1, MUC16, ANLN -> Complex 02320.1
RECK, LGSN -> Complex 02321.1
SHC4, SHC3 -> Complex 02322.1
RWDD2B, PDLIM5, ACY3 -> Complex 02323.1
SLC37A4, SLC5A1 -> Complex 02324.1
UBA6, RTL10, FAM81B -> Complex 02325.1
ZFP36L2, LPIN1 -> Complex 02326.1
IFNA2, IFNA5 -> Complex 02327.1
ANKRD33B, MAP3K9, HPCA, MAP3K10 -> Complex 02328.1
HADH, HINT2 -> Complex 02329.1
CLIC3, PAN3 -> Complex 02330.1
CLIC2, TPRN, OGFOD1, CLIC5 -> Complex 02331.1
GNA11, SRI -> Complex 02332.1
SLC39A5, UNC5B -> Complex 02333.1
ZNF44, ZNF490 -> Complex 02334.1
ZFR, FAM120A -> Complex 02335.1
LRRC41, ITLN1 -> Complex 02336.1
MCUR1, CCDC90B -> Complex 02337.1
PUS7, THUMPD1 -> Complex 02338.1
GJB2, ZACN, PLPPR3, EDEM1, SLC47A1 -> Complex 02339.1
MATCAP1, CREBBP, CITED1, BDH2, EGLN1 -> Complex 02340.1
KCNA6, KCNAB2, KCNAB1 -> Complex 02341.1
ICOSLG, CLCN3 -> Complex 02342.1
PAF1, LEO1, SKIC8 -> Complex 02343.1
SH3BP5L, BICD1 -> Complex 02344.1
CCP110, IQCB1, PHLDB3 -> Complex 02345.1
HSPA13, ADAM9, EXT1 -> Complex 02346.1
SKA3, SKA2, SKA1 -> Complex 02347.1
PCMT1, ALDH16A1 -> Complex 02348.1
HOXA3, GUSB -> Complex 02349.1
PSG4, CELSR3, PSG8 -> Complex 02350.1
IPO7, SPN, KNTC1, HOOK2, XPO4 -> Complex 02351.1
RWDD2B, ACY3 -> Complex 02352.1
DDI2, CPXCR1, NRIP3 -> Complex 02353.1
H1-3, LIN28B, TRNT1, LENEP -> Complex 02354.1
GTF2E1, FCGRT -> Complex 02355.1
A0A0B4J2D5, ADSL, CABCOCO1 -> Complex 02356.1
PPP1R11, PPP1CC, PPP1R8, CNST, ZFYVE16, LMTK2, KIF18A, CSRNP3, CSRNP2 -> Complex 02357.1
MPP1, ZNF584 -> Complex 02358.1
CTBS, BTLA -> Complex 02359.1
